Reaction: H2O + Benzyloxycarbonyl-Gly-Leu-Phe <-> Leu-Phe + Benzyloxycarbonyl-Gly (SABIO-RK)
MetaNetX Reaction: MNXR132387

Bacillus thermoproteolyticus: thermolysin (EC 3.4.24.27), npr (P00800). Source: Thermolysin: kinetic study with oligopeptides (PMID 4993757).
  H2O + Benzyloxycarbonyl-Gly-Leu-Phe => Benzyloxycarbonyl-Gly + Leu-Phe; rate law Michaelis-Menten; pH 7, 40 °C; Km(Benzyloxycarbonyl-Gly-Leu-Phe) 0.0024 M, concentration(Benzyloxycarbonyl-Gly-Leu-Phe) 0 to 0.025 M, concentration(unknown compound) 0.0004 mg/ml, kcat/Km(Benzyloxycarbonyl-Gly-Leu-Phe) 5e+04 M^-1 s^-1, kcat 120 s^-1